# 11beta,21-dihydroxy-3,20-oxo-5beta-pregnan-18-al:NADP+ delta4-oxidoreductase
KEGG reaction R03713

Equation
11beta,21-Dihydroxy-3,20-oxo-5beta-pregnan-18-al + NADP+ <=> Aldosterone + NADPH + H+

Compounds
  NADPH (C00005, C21H30N7O17P3)
  NADP+ (C00006, C21H29N7O17P3)
  H+ (C00080, H)
  Aldosterone (C01780, C21H28O5)
  11beta,21-Dihydroxy-3,20-oxo-5beta-pregnan-18-al (C05473, C21H30O5)

Substrate-product pairs
  NADPH / NADP+ (RC00001)
  Aldosterone / 11beta,21-Dihydroxy-3,20-oxo-5beta-pregnan-18-al (RC00145)

Pathways
  Steroid hormone biosynthesis (map00140)

Enzymes
  Delta4-3-oxosteroid 5beta-reductase (EC 1.3.1.3)

Orthologs
  3-oxo-5-beta-steroid 4-dehydrogenase (AKR1D1, K00251): human AKR1D1
